EC 3.4.22.27: cathepsin S (BRENDA) (part 16 of 19)
Reaction: similar to cathepsin L, but with much less activity on Z-Phe-Arg-/-NHMec, and additional information activity on the Z-Val-Val-Arg-/- compound

Function (continued):
- physiological function (cathepsin S alters the expression of pro-inflammatory cytokines and MMP-9, partially through protease-activated receptor-2, in human corneal epithelial cells. Acute CTSS exposure significantly increased HCE-T cell gene and protein expression of interleukin 6 (IL-6), interleukin 8 (IL-8), tumor necrosis factor-alpha (TNF-alpha), and interleukin-1beta (IL-1beta) from 2 to 4 h, while matrix metalloproteinase 9 (MMP-9), CTSS, and protease-activated receptor-2 (PAR-2) are increased by chronic CTSS exposure); Homo sapiens [BRENDA reference 753917]
- physiological function (cathepsin S expression is mainly restricted to antigen-presenting cells (APCs) where it contributes to antigen presenting capacity by controlling trafficking and maturation of major histocompatibility complex (MHC) class II molecules); Mus musculus [Oresic Bender 2015]

Expression:
- hormonal regulation in maternal tissue; Mus musculus [Baston-Buest 2010]
- up-regulated (CTSS gene expression is increased after cells have been treated with recombinant CTSS for 24 h. CTSS protein expression in cell lysates measured using the human CTSS ELISA kit also reveal that the protein increases after 8 h CTSS treatment); Homo sapiens [BRENDA reference 753917]
- up-regulated (PoCtS expression increased significantly in muscle 6 h post-injection of bacterial lipopolysaccharide); Paralichthys olivaceus [Kim 2010]
- up-regulated (SoCatS expression is enhanced by bacterial infection with fish pathogenic Edwardsiella tarda, a fish pathogen. In kidney, significant induction of SoCatS occurs at 4 h (2.31fold) and 8 h (2.55fold) post-infection. In liver, significant induction of SoCatS (3.0fold) is only observed at 24 h post-infection. In spleen, SoCatS expression is significantly upregulated at 12 h post-infection (5.46fold) and at 24 h post-infection (4.23fold)); Sciaenops ocellatus [Sun 2016]
- up-regulated (high expression in pre parasitic J2s and female stages); Heterodera avenae [Thakur 2014]
- up-regulated (hypoxia increases the levels of CatS gene and protein in cultured HUVECs); Homo sapiens [Li 2015]
- up-regulated (induced in psoriatic keratinocytes); Homo sapiens [Schoenefuss 2009]

Localisation:
- design and synthesis of a near-infrared quenched activity-based probes (qABP) that selectively target cathepsin S which is highly expressed in immune cells, green-fluorescent pan-reactive cysteine cathepsin qABP in dual color labeling studies in bone marrow-derived immune cells, and identification of vesicles containing exclusively cathepsin S activity. The high degree of selectivity is retained both in vitro and in vivo; Mus musculus [Oresic Bender 2015]
- the enzyme is highly expressed in artherosclerotic and neointimal lesions, active Cat S co-localizes with integrins; Homo sapiens [Cheng 2006]
- cell surface (of vascular smooth muscle cells, by association with integrin alphanybeta3, surface distribution); Homo sapiens [Cheng 2006]
- cytoplasmic vesicle; Bos taurus [Kirschke 1989]
- endosome; Mus musculus, Homo sapiens [Boes 2005, Shen 2004, Luetzner 2008]
- endosome (co-localized with CX3CL1); Homo sapiens [Fonovic 2013]
- extracellular (serum); Homo sapiens [Liu 2006]
- inclusion body (recombinant enzyme expressed in Escherichia coli); Homo sapiens [Kopitar 1996]
- lysosome; Homo sapiens, Rattus norvegicus, Mus musculus, Ovis aries, Ictalurus punctatus [Schick 1998, Walker 2000, Brömme 1993, Tully 2006a, Tully 2006b, Boes 2005, Beers 2005, Rodgers 2006, Rueckrich 2006, Chatterjee 2007, Chang 2007, Akahoshi 2007, Barclay 2007, Clark 2007, Cheng 2008, Irie 2008b, Leichsenring 2008, Wendt 2008, Polyakova 2009, Seo 2009, Luetzner 2008, Irie 2008d, Yeh 2008, Oliveira 2010, Dekita 2017]
- lysosome; further papers [BRENDA reference 753917]
- lysosome (the enzyme contains a signal peptide (residues 1-17)); Tachysurus fulvidraco [Wang 2017]
- peroxisome; Rattus norvegicus [Leichsenring 2008]
- phagosome; Mus musculus [Shen 2004]
- plasma membrane; Homo sapiens [Cheng 2006]
- vacuole; Mus musculus [Shen 2004]
- vesicle; Mus musculus [Oresic Bender 2015]

Source tissue:
- SoCatS expression is detected in various tissues; Sciaenops ocellatus [Sun 2016]
- cathepsin S is not expressed in HeLa-CIITA and MeIJuSo cells; Saimiri boliviensis [Baker 2003]
- highest enzyme expression levels are seen in head kidney, fin, skin, spleen, and gill and the lowest levels are seen in the muscle, blood, liver, heart, intestine, and back kidney. Quantitative expression analysis in tissues, overview; Tachysurus fulvidraco [Wang 2017]
- in human type 2 diabetic nephropathy, only CD68+ intrarenal monocytes express Cat-S mRNA, whereasCat-S protein is present along endothelial cells and inside proximal tubular epithelial cells also; Homo sapiens [Kumar Vr 2016]
- in mouse type 2 diabetic nephropathy, only CD68+ intrarenal monocytes express Cat-S mRNA, whereasCat-S protein is present along endothelial cells and inside proximal tubular epithelial cells also. Transcriptome analysis; Mus musculus [Kumar Vr 2016]
- no expression in skeletal muscle; Homo sapiens [Liu 2004]
- ubiquitous expression pattern; Paralichthys olivaceus [Kim 2010]
- A-431 cell (epidermal carcinoma cell line); Homo sapiens [Wang 2006]
- A20 cell (B-cell line); Mus musculus [Liu 2004]
- adipocyte; Homo sapiens [Taleb 2005, Markt 2008]
- adipose tissue; Homo sapiens [Spielmann 2008]
- adipose tissue (subcutaneous, of obese and lean individuals, adipocytes and stromal vascular fraction, the enzyme level in obese tissue is increased, genetic profiling and expression analysis, overview); Homo sapiens [Taleb 2005]
- alveolar macrophage; Homo sapiens [Shi 1992]
- aorta (smooth muscle cells); Homo sapiens [Cheng 2006]
- astrocyte; Rattus norvegicus [Leichsenring 2008]
- astrocytoma cell; Homo sapiens [Flannery 2006]
- atherosclerotic carotid plaque; Mus musculus, Homo sapiens [Rodgers 2006]
- B-cell; Rattus norvegicus, Mus musculus, Homo sapiens [Tully 2006b, Liu 2004, Shen 2004, Beers 2005, Yang 2005]
- B-cell (primary); Mus musculus [Boes 2005]
- B-lymphocyte; Homo sapiens, Mus musculus, Rattus norvegicus [Gupta 2008, Irie 2008a, Irie 2008b, Irie 2008c, Ayesa 2009, Luetzner 2008, Markt 2008, Irie 2008d, Oresic Bender 2015]
- blood; Tachysurus fulvidraco [Wang 2017]
- blood (from COPD patients); Homo sapiens [Minematsu 2008]
- blood plasma; Homo sapiens [Gu 2009]
- bone marrow; Homo sapiens, Mus musculus [Liu 2004, Beers 2005]
- brain; Rattus norvegicus, Homo sapiens, Mus musculus [Petanceska 1992, Liu 2004, Flannery 2006, Leichsenring 2008, Wendt 2008]
- brain (grey and white matter); Rattus norvegicus [Liu 2004]
- brain stem; Mus musculus [Wendt 2008]
- brain tumor cell; Homo sapiens [Flannery 2006]
- bronchoalveolar lavage; Mus musculus [Williams 2009]
- central nervous system; Mus musculus [Wendt 2008]
- cerebellum; Mus musculus [Wendt 2008]
- cerebral cortex; Mus musculus [Wendt 2008]
- commercial preparation; Homo sapiens [Cheng 2008]
- corneal epithelial cell; Homo sapiens [BRENDA reference 753917]
- corpus callosum; Mus musculus [Wendt 2008]
- culture condition:antigen-presenting cell; Homo sapiens [Gupta 2008, Chang 2007, Cheng 2008, Irie 2008a, Irie 2008b, Ayesa 2009, Luetzner 2008]
- dendritic cell; Rattus norvegicus, Homo sapiens, Mus musculus [Tully 2006b, Liu 2004, Shen 2004, Beers 2005, Gupta 2008, Irie 2008a, Irie 2008b, Irie 2008c, Ayesa 2009, Luetzner 2008, Markt 2008, Irie 2008d, Williams 2009, Minematsu 2008, Dekita 2017]
- dendritic cell (specific localization of cathepsin S activity in dendritic cells); Mus musculus [Oresic Bender 2015]
- dorsal root ganglion; Rattus norvegicus [Barclay 2007]
- endothelial cell; Mus musculus, Homo sapiens [Kumar Vr 2016]
- epithelial cell; Mus musculus [Beers 2005]
- eye; Homo sapiens [BRENDA reference 753917]
- fin; Tachysurus fulvidraco [Wang 2017]
- gastric epithelium; Homo sapiens [Liu 2004]
- gill; Tachysurus fulvidraco [Wang 2017]
- glomerular endothelial cell (GEnC); Homo sapiens [Kumar Vr 2016]
- HaCaT cell; Homo sapiens [Liu 2004]
- HCE-T cell; Homo sapiens [BRENDA reference 753917]
- head kidney; Tachysurus fulvidraco [Wang 2017]
- heart; Homo sapiens, Mus musculus, Tachysurus fulvidraco [Liu 2004, Williams 2009, Wang 2017]
- heart (low activity); Rattus norvegicus [Petanceska 1992]
- hippocampus; Mus musculus [Akahoshi 2007]
- HOM2 cell (B lymphoblastoid cell line); Homo sapiens [Liu 2004]
- HUVEC cell (hypoxia increases the levels of CatS gene and protein in cultured HUVECs); Homo sapiens [Li 2015]
- hypothalamus; Mus musculus [Wendt 2008]
- ileum; Rattus norvegicus [Petanceska 1992]
- inflammatory cell; Homo sapiens [Cheng 2008]
- intestinal epithelial cell; Mus musculus [Oresic Bender 2015]
- intestine; Tachysurus fulvidraco [Wang 2017]
- intestine (epithelial cell); Mus musculus [Beers 2005]
- jejunum (low activity); Rattus norvegicus [Petanceska 1992]
- JY cell; Homo sapiens [Gustin 2005]
- keratinocyte; Homo sapiens [Liu 2004]
- kidney; Homo sapiens, Sciaenops ocellatus, Mus musculus [Liu 2004, Sun 2016, Kumar Vr 2016]
- kidney (concentrated to the cells of the proximal tubule); Bos taurus [Kirschke 1989]
- kidney (in nephron segments microdissected from lyophilized renal sections, highest cathepsin S activity is found in the proximal convoluted tubules followed by proximal straight tubules of the superficial cortex. In the remaining segments cathepsin S activity is hardly detectable); Rattus norvegicus [Schmid 1997]
- kidney (low activity); Rattus norvegicus [Petanceska 1992]
- leukocyte; Homo sapiens [Liu 2004]
- leukocyte (bone marrow-derived immune cells, cathepsin S expression is mainly restricted to antigen-presenting cells (APCs)); Mus musculus [Oresic Bender 2015]
- liver; Homo sapiens, Tachysurus fulvidraco, Sciaenops ocellatus [Liu 2004, Wang 2017, Sun 2016]
- liver (low activity); Rattus norvegicus [Petanceska 1992]
- lung; Bos taurus, Homo sapiens, Mus musculus [Kirschke 1989, Liu 2004, Williams 2009]
- lung (low activity); Rattus norvegicus [Petanceska 1992]
- lymph node; Bos taurus, Homo sapiens [Kirschke 1989, Liu 2004, Chang 2007, Cheng 2008]
- lymphoid tissue; Bos taurus [Kirschke 1986]
- macrophage; Rattus norvegicus, Homo sapiens, Mus musculus [Tully 2006b, Liu 2004, Shen 2004, Gupta 2008, Chang 2007, Barclay 2007, de Nooijer 2009, Irie 2008a, Irie 2008b, Irie 2008c, Ayesa 2009, Aikawa 2009, Luetzner 2008, Markt 2008, Irie 2008d, Williams 2009, Minematsu 2008, Oresic Bender 2015]
- macrophage (cathepsin S is expressed by macrophages infiltrating the human kidney); Homo sapiens [Kumar Vr 2016]
- macrophage (secreted during prostate cancer progression); Mus musculus [Lindahl 2009]
- MCF-10A cell; Homo sapiens [Seo 2009]
- MCF-7 cell; Homo sapiens [Seo 2009]
- microglia; Rattus norvegicus, Mus musculus, Homo sapiens, Ovis aries [Liu 2004, Akahoshi 2007, Clark 2007, Irie 2008c, Leichsenring 2008, Wendt 2008, Polyakova 2009, Clark 2009]
- monocyte; Homo sapiens, Rattus norvegicus [Liu 2004, Chang 2007]
- muscle; Tachysurus fulvidraco [Wang 2017]
- NCI-H460 cell; Homo sapiens [Seo 2009]
- neuron; Homo sapiens, Rattus norvegicus [Liu 2004]
- opistonephros (back kidney); Tachysurus fulvidraco [Wang 2017]
- ovary; Rattus norvegicus [Petanceska 1992]
- phagocyte; Mus musculus [Wendt 2008]
- placenta; Homo sapiens [Liu 2004]
- podocyte; Mus musculus, Homo sapiens [Kumar Vr 2016]
- proximal tubular epithelial cell; Mus musculus, Homo sapiens [Kumar Vr 2016]
- RAW-264.7 cell; Mus musculus [Oresic Bender 2015]
- retina (epithelium piment cells); Homo sapiens [Liu 2004]
- serum (increased serum cathepsin S in patients with atherosclerosis and diabetes); Homo sapiens [Liu 2006]
- skin; Homo sapiens, Tachysurus fulvidraco [Schoenefuss 2009, Wang 2017]
- smooth muscle; Mus musculus, Homo sapiens [Aikawa 2009, Markt 2008]
- smooth muscle cell (SMC, vascular, from aorta); Homo sapiens [Cheng 2006]
- spinal cord; Rattus norvegicus, Mus musculus [Clark 2007, Wendt 2008]
- spinal cord (grey and white matter); Rattus norvegicus [Leichsenring 2008]
- spleen; Oryctolagus cuniculus, Bos taurus, Homo sapiens, Rattus norvegicus, Mus musculus, Tachysurus fulvidraco, Sciaenops ocellatus [Maciewicz 1988, Mason 1998, Kirschke 1986, Cookson 1985, Brömme 1989, Wiederanders 1992, Kirschke 1989, Wiederanders 1991, Petanceska 1992, Dolenc 1992, Xin 1994, Liu 2004, Chang 2007, Cheng 2008, Irie 2008a, Irie 2008b, Williams 2009, Wang 2017, Sun 2016]
- splenocyte; Mus musculus [Liu 2004, Boes 2005]
- T-cell; Homo sapiens [Gustin 2005]
- T-lymphocyte; Homo sapiens, Mus musculus [Liu 2004, Yang 2005]
- T-lymphocyte (CD4+); Homo sapiens [Costantino 2009]
- tear; Homo sapiens [Hamm-Alvarez 2014]
- testis; Homo sapiens [Brömme 1996]
- the enzyme is expressed in antigen presenting cells; Rattus norvegicus [Tully 2006b]
- thyroid gland; Rattus norvegicus [Petanceska 1992]
- uterine endometrium; Homo sapiens [Liu 2004]
- uterus; Rattus norvegicus [Petanceska 1992]
- uveal melanoma cell; Homo sapiens [Paraoan 2009]
- vascular smooth muscle cell; Homo sapiens [Fonovic 2013]
- vermiform appendix; Homo sapiens [Liu 2004]
- WT-100 cell (B-lymphocyte cell line); Homo sapiens [Luetzner 2008]

References:
[Schick 1998] Schick, C.; Pemberton, P.A.; Shi, G.P.; Kamachi, Y.; Cataltepe, S.; Bartuski, A.J.; Gornstein, E.R.; Brömme, D.; Chapman, H.A.; Silverman, G.A. Cross-class inhibition of the cysteine proteinases cathepsins K, L, and S by the serpin squamous cell carcinoma antigen I: a kinetic analysis (1998), Biochemistry, 37, 5258-5266.
[Maciewicz 1988] Maciewicz, R.A.; Etherington, D.J. A comparison of four cathepsins (B, L, N and S) with collagenolytic activity from rabbit spleen (1988), Biochem. J., 256, 433-440.
[Baker 2003] Baker, S.M.; Karlsson, L.; Thurmond, R.L. Cloning, expression, purification, and activity of dog (Canis familiaris) and monkey (Saimiri boliviensis) cathepsin S (2003), Protein Expr. Purif., 28, 93-101.
[Walker 2000] Walker, B.; Lynas, J.F.; Meighan, M.A.; Bromme, D. Evaluation of dipeptide alpha-keto-beta-aldehydes as new inhibitors of cathepsin S (2000), Biochem. Biophys. Res. Commun., 275, 401-405.
[Mason 1998] Mason, R.W.; Sol-Church, K.; Abrahamson, M. Amino acid substitutions in the N-terminal segment of cystatin C create selective protein inhibitors of lysosomal cysteine proteinases (1998), Biochem. J., 330, 833-838.
[Schmid 1997] Schmid, H.; Koop, M.; Utermann, S.; Lambacher, L.; Mayer, P.; Schaefer, L. Specific catalytic activity of cathepsin S in comparison to cathepsins B and L along the rat nephron (1997), Biol. Chem., 378, 61-69.
[Kirschke 1986] Kirschke, H.; Schmidt, I.; Wiederanders, B. Cathepsin S. The cysteine proteinase from bovine lymphoid tissue is distinct from cathepsin L (EC 3.4.22.15) (1986), Biochem. J., 240, 455-459.
[Cookson 1985] Cookson, E.J.; Beynon, R.J. Pyridoxal phosphate as a specific label for fragments of glycogen phosphorylase (1985), Biochem. Soc. Trans., 13, 1168-1170.
[Brömme 1989] Brömme, D.; Steinert, A.; Friebe, S.; Fittkau, S.; Wiederanders, B.; Kirschke, H. The specificity of bovine spleen cathepsin S. A comparison with rat liver cathepsins L and B (1989), Biochem. J., 264, 475-481.
[Wiederanders 1992] Wiederanders, B.; Brömme, D.; Kirschke, H.; Von Figura, K.; Schmidt, B.; Peters, C. Phylogenetic conservation of cysteine proteinases. Cloning and expression of a cDNA coding for human cathepsin S (1992), J. Biol. Chem., 267, 13708-13713.
[Kirschke 1989] Kirschke, H.; Wiederanders, B.; Brömme, D.; Rinne, A. Cathepsin S from bovine spleen. Purification, distribution, intracellular localization and action on proteins (1989), Biochem. J., 264, 467-473.
[Wiederanders 1991] Wiederanders, B.; Brömme, D.; Kirschke, H.; Kalkkinen, N.; Rinne, A.; Paquette, T.; Toothman, P. Primary structure of bovine cathepsin S. Comparison to cathepsins L, H, B and papain (1991), FEBS Lett., 286, 189-192.
[Brömme 1996] Brömme, D.; McGrath, M.E. High level expression and crystallization of recombinant human cathepsin S (1996), Protein Sci., 5, 789-791.
[Shi 1992] Shi, G.P.; Munger, J.S.; Meara, J.P.; Rich, D.H.; Chapman, H.A. Molecular cloning and expression of human alveolar macrophage cathepsin S, an elastinolytic cysteine protease (1992), J. Biol. Chem., 267, 7258-7262.
[Petanceska 1992] Petanceska, S.; Devi, L. Sequence analysis, tissue distribution, and expression of rat cathepsin S (1992), J. Biol. Chem., 267, 26038-26043.
[Kopitar 1996] Kopitar, G.; Dolinar, M.; Strukelj, B.; Pungercar, B.; Turk, V. Folding and activation of human procathepsin S from inclusion bodies produced in Escherichia coli (1996), Eur. J. Biochem., 236, 558-562.
[Brömme 1993] Brömme, D.; Bonneau, P.R.; Lachance, P.; Wiederanders, B.; Kirschke, H.; Peters, C.; Thomas, D.Y.; Storer, A.C.; Vernet, T. Functional expression of human cathepsin S in Saccharomyces cerevisiae. Purification and characterization of the recombinant enzyme (1993), J. Biol. Chem., 268, 4832-4838.
[Dolenc 1992] Dolenc, I.; Ritonja, A.; Colic, A.; Podobnik, M.; Ogrinc, T.; Turk, V. Bovine cathepsins S and L: isolation and amino acid sequences (1992), Biol. Chem. Hoppe-Seyler, 373, 407-412.
[Xin 1994] Xin, X.Q.; Gunesekera, B.; Mason, R.W. The specificity and elastinolytic activities of bovine cathepsins S and H (1994), Arch. Biochem. Biophys., 299, 334-339.
[Cheng 2006] Cheng, X.W.; Kuzuya, M.; Nakamura, K.; Di, Q.; Liu, Z.; Sasaki, T.; Kanda, S.; Jin, H.; Shi, G.P.; Murohara, T.; Yokota, M.; Iguchi, A. Localization of cysteine protease, cathepsin S, to the surface of vascular smooth muscle cells by association with integrin alphanubeta3 (2006), Am. J. Pathol., 168, 685-694.
[Liu 2006] Liu, J.; Ma, L.; Yang, J.; Ren, A.; Sun, Z.; Yan, G.; Sun, J.; Fu, H.; Xu, W.; Hu, C.; Shi, G.P. Increased serum cathepsin S in patients with atherosclerosis and diabetes (2006), Atherosclerosis, 186, 411-419.
[Gustin 2005] Gustin, D.J.; Sehon, C.A.; Wei, J.; Cai, H.; Meduna, S.P.; Khatuya, H.; Sun, S.; Gu, Y.; Jiang, W.; Thurmond, R.L.; Karlsson, L.; Edwards, J.P. Discovery and SAR studies of a novel series of noncovalent cathepsin S inhibitors (2005), Bioorg. Med. Chem. Lett., 15, 1687-1691.
[Tully 2006a] Tully, D.C.; Liu, H.; Alper, P.B.; Chatterjee, A.K.; Epple, R.; Roberts, M.J.; Williams, J.A.; Nguyen, K.T.; Woodmansee, D.H.; Tumanut, C.; Li, J.; Spraggon, G.; Chang, J.; Tuntland, T.; Harris, J.L.; Karanewsky, D.S. Synthesis and evaluation of arylaminoethyl amides as noncovalent inhibitors of cathepsin S. Part 3: heterocyclic P3 (2006), Bioorg. Med. Chem. Lett., 16, 1975-1980.
[Tully 2006b] Tully, D.C.; Liu, H.; Chatterjee, A.K.; Alper, P.B.; Williams, J.A.; Roberts, M.J.; Mutnick, D.; Woodmansee, D.H.; Hollenbeck, T.; Gordon, P.; Chang, J.; Tuntland, T.; Tumanut, C.; Li, J.; Harris, J.L.; Karanewsky, D.S. Arylaminoethyl carbamates as a novel series of potent and selective cathepsin S inhibitors (2006), Bioorg. Med. Chem. Lett., 16, 5107-5111.
[Liu 2004] Liu, W.; Spero, D.M. Cysteine protease cathepsin S as a key step in antigen presentation (2004), Drug News Perspect., 17, 357-363.
[Boes 2005] Boes, M.; van der Wel, N.; Peperzak, V.; Kim, Y.M.; Peters, P.J.; Ploegh, H. In vivo control of endosomal architecture by class II-associated invariant chain and cathepsin S (2005), Eur. J. Immunol., 35, 2552-2562.
[Taleb 2005] Taleb, S.; Lacasa, D.; Bastard, J.P.; Poitou, C.; Cancello, R.; Pelloux, V.; Viguerie, N.; Benis, A.; Zucker, J.D.; Bouillot, J.L.; Coussieu, C.; Basdevant, A.; Langin, D.; Clement, K. Cathepsin S, a novel biomarker of adiposity: relevance to atherogenesis (2005), FASEB J., 19, 1540-1542.
[Shen 2004] Shen, L.; Sigal, L.J.; Boes, M.; Rock, K.L. Important role of cathepsin S in generating peptides for TAP-independent MHC class I crosspresentation in vivo (2004), Immunity, 21, 155-165.
[Wang 2006] Wang, B.; Sun, J.; Kitamoto, S.; Yang, M.; Grubb, A.; Chapman, H.A.; Kalluri, R.; Shi, G.P. Cathepsin S controls angiogenesis and tumor growth via matrix-derived angiogenic factors (2006), J. Biol. Chem., 281, 6020-6029.
[Beers 2005] Beers, C.; Burich, A.; Kleijmeer, M.J.; Griffith, J.M.; Wong, P.; Rudensky, A.Y. Cathepsin S controls MHC class II-mediated antigen presentation by epithelial cells in vivo (2005), J. Immunol., 174, 1205-1212.
[Yang 2005] Yang, H.; Kala, M.; Scott, B.G.; Goluszko, E.; Chapman, H.A.; Christadoss, P. Cathepsin S is required for murine autoimmune myasthenia gravis pathogenesis (2005), J. Immunol., 174, 1729-1737.
[Rodgers 2006] Rodgers, K.J.; Watkins, D.J.; Miller, A.L.; Chan, P.Y.; Karanam, S.; Brissette, W.H.; Long, C.J.; Jackson, C.L. Destabilizing role of cathepsin S in murine atherosclerotic plaques (2006), Arterioscler. Thromb. Vasc. Biol., 26, 851-856.
[Rueckrich 2006] Rueckrich, T.; Brandenburg, J.; Cansier, A.; Mueller, M.; Stevanovic, S.; Schilling, K.; Wiederanders, B.; Beck, A.; Melms, A.; Reich, M.; Driessen, C.; Kalbacher, H. Specificity of human cathepsin S determined by processing of peptide substrates and MHC class II-associated invariant chain (2006), Biol. Chem., 387, 1503-1511.
[Chatterjee 2007] Chatterjee, A.K.; Liu, H.; Tully, D.C.; Guo, J.; Epple, R.; Russo, R.; Williams, J.; Roberts, M.; Tuntland, T.; Chang, J.; Gordon, P.; Hollenbeck, T.; Tumanut, C.; Li, J.; Harris, J.L. Synthesis and SAR of succinamide peptidomimetic inhibitors of cathepsin S (2007), Bioorg. Med. Chem. Lett., 17, 2899-2903.
[Gupta 2008] Gupta, S.; Singh, R.K.; Dastidar, S.; Ray, A.; Expert Opin. Ther. Targets 12, 291-299 (2008) Cysteine cathepsin S as an immunomodulatory target: present and future trends
[Flannery 2006] Flannery, T.; McQuaid, S.; McGoohan, C.; McConnell, R.S.; McGregor, G.; Mirakhur, M.; Hamilton, P.; Diamond, J.; Cran, G.; Walker, B.; Scott, C.; Martin, L.; Ellison, D.; Patel, C.; Nicholson, C.; Mendelow, D.; McCormick, D.; Johnston, P.G. Cathepsin S expression: An independent prognostic factor in glioblastoma tumours - A pilot study (2006), Int. J. Cancer, 119, 854-860.
[Chang 2007] Chang, W.W.; Wu, H.; Yeh, C.; Wu, C.; Chang, J. Lysosomal cysteine proteinase cathepsin S as a potential target for anti-cancer therapy (2007), J. Cancer Mol., 3, 5-14.
[Akahoshi 2007] Akahoshi, N.; Murashima, Y.L.; Himi, T.; Ishizaki, Y.; Ishii, I. Increased expression of the lysosomal protease cathepsin S in hippocampal microglia following kainate-induced seizures (2007), Neurosci. Lett., 429, 136-141.
[Barclay 2007] Barclay, J.; Clark, A.K.; Ganju, P.; Gentry, C.; Patel, S.; Wotherspoon, G.; Buxton, F.; Song, C.; Ullah, J.; Winter, J.; Fox, A.; Bevan, S.; Malcangio, M. Role of the cysteine protease cathepsin S in neuropathic hyperalgesia (2007), Pain, 130, 225-234.
[Clark 2007] Clark, A.K.; Yip, P.K.; Grist, J.; Gentry, C.; Staniland, A.A.; Marchand, F.; Dehvari, M.; Wotherspoon, G.; Winter, J.; Ullah, J.; Bevan, S.; Malcangio, M. Inhibition of spinal microglial cathepsin S for the reversal of neuropathic pain (2007), Proc. Natl. Acad. Sci. USA, 104, 10655-10660.
[Cheng 2008] Cheng, F.C.; Feng, J.J.; Chen, K.H.; Imanishi, H.; Fujishima, M.; Takekoshi, H.; Naoki, Y.; Shimoda, M. Chlorella powder inhibits the activities of peptidase cathepsin S, PLA2, cyclooxygenase-2, thromboxane synthase, tyrosine phosphatases, tumor necrosis factor-alpha converting enzyme, calpain and kinases (2008), Int. J. Food Sci. Nutr., 60 Suppl 1, 89-98.
[de Nooijer 2009] de Nooijer, R.; Bot, I.; von der Thuesen, J.H.; Leeuwenburgh, M.A.; Overkleeft, H.S.; Kraaijeveld, A.O.; Dorland, R.; van Santbrink, P.J.; van Heiningen, S.H.; Westra, M.M.; Kovanen, P.T.; Jukema, J.W.; van der Wall, E.E.; van Berkel, T.J.; Shi, G.P.; Biessen, E.A. Leukocyte cathepsin S is a potent regulator of both cell and matrix turnover in advanced atherosclerosis (2009), Arterioscler. Thromb. Vasc. Biol., 29, 188-194.
[Irie 2008a] Irie, O.; Ehara, T.; Iwasaki, A.; Yokokawa, F.; Sakaki, J.; Hirao, H.; Kanazawa, T.; Teno, N.; Horiuchi, M.; Umemura, I.; Gunji, H.; Masuya, K.; Hitomi, Y.; Iwasaki, G.; Nonomura, K.; Tanabe, K.; Fukaya, H.; Kosaka, T.; Snell, C.R.; Hallett, A. Discovery of selective and nonpeptidic cathepsin S inhibitors (2008), Bioorg. Med. Chem. Lett., 18, 3959-3962.
[Irie 2008b] Irie, O.; Yokokawa, F.; Ehara, T.; Iwasaki, A.; Iwaki, Y.; Hitomi, Y.; Konishi, K.; Kishida, M.; Toyao, A.; Masuya, K.; Gunji, H.; Sakaki, J.; Iwasaki, G.; Hirao, H.; Kanazawa, T.; Tanabe, K.; Kosaka, T.; Hart, T.W.; Hallett, A. 4-Amino-2-cyanopyrimidines: novel scaffold for nonpeptidic cathepsin S inhibitors (2008), Bioorg. Med. Chem. Lett., 18, 4642-4646.
[Irie 2008c] Irie, O.; Kosaka, T.; Kishida, M.; Sakaki, J.; Masuya, K.; Konishi, K.; Yokokawa, F.; Ehara, T.; Iwasaki, A.; Iwaki, Y.; Hitomi, Y.; Toyao, A.; Gunji, H.; Teno, N.; Iwasaki, G.; Hirao, H.; Kanazawa, T.; Tanabe, K.; Hiestand, P.C.; Malcangio, M.; Fox, A.J.; Bevan, S.J.; Yaqoob, M.; Culshaw, A.J.; Hart, T.W.; Hallet, A. Overcoming hERG issues for brain-penetrating cathepsin S inhibitors: 2-cyanopyrimidines. Part 2 (2008), Bioorg. Med. Chem. Lett., 18, 5280-5284.
[Ayesa 2009] Ayesa, S.; Lindquist, C.; Agback, T.; Benkestock, K.; Classon, B.; Henderson, I.; Hewitt, E.; Jansson, K.; Kallin, A.; Sheppard, D.; Samuelsson, B. Solid-phase parallel synthesis and SAR of 4-amidofuran-3-one inhibitors of cathepsin S: effect of sulfonamides P3 substituents on potency and selectivity (2009), Bioorg. Med. Chem., 17, 1307-1324.
[Leichsenring 2008] Leichsenring, A.; Baecker, I.; Wendt, W.; Andriske, M.; Schmitz, B.; Stichel, C.C.; Luebbert, H. Differential expression of cathepsin S and X in the spinal cord of a rat neuropathic pain model (2008), BMC Neurosci., 9, 80.
[Wendt 2008] Wendt, W.; Luebbert, H.; Stichel, C.C. Upregulation of cathepsin S in the aging and pathological nervous system of mice (2008), Brain Res., 1232, 7-20.
[Aikawa 2009] Aikawa, E.; Aikawa, M.; Libby, P.; Figueiredo, J.L.; Rusanescu, G.; Iwamoto, Y.; Fukuda, D.; Kohler, R.H.; Shi, G.P.; Jaffer, F.A.; Weissleder, R. Arterial and aortic valve calcification abolished by elastolytic cathepsin S deficiency in chronic renal disease (2009), Circulation, 119, 1785-1794.
[Spielmann 2008] Spielmann, N.; Mutch, D.M.; Rousseau, F.; Tores, F.; Hager, J.; Bertrais, S.; Basdevant, A.; Tounian, P.; Dubern, B.; Galan, P.; Clement, K. Cathepsin S genotypes are associated with Apo-A1 and HDL-cholesterol in lean and obese French populations (2008), Clin. Genet., 74, 155-163.
[Polyakova 2009] Polyakova, O.; Dear, D.; Stern, I.; Martin, S.; Hirst, E.; Bawumia, S.; Nash, A.; Dodson, G.; Bronstein, I.; Bayley, P.M. Proteolysis of prion protein by cathepsin S generates a soluble beta-structured intermediate oligomeric form, with potential implications for neurotoxic mechanisms (2009), Eur. Biophys. J., 38, 209-218.
[Seo 2009] Seo, H.R.; Bae, S.; Lee, Y.S. Radiation-induced cathepsin S is involved in radioresistance (2009), Int. J. Cancer, 124, 1794-1801.
[Luetzner 2008] Luetzner, N.; Kalbacher, H. Quantifying cathepsin S activity in antigen presenting cells using a novel specific substrate (2008), J. Biol. Chem., 283, 36185-36194.
[Markt 2008] Markt, P.; McGoohan, C.; Walker, B.; Kirchmair, J.; Feldmann, C.; De Martino, G.; Spitzer, G.; Distinto, S.; Schuster, D.; Wolber, G.; Laggner, C.; Langer, T. Discovery of novel cathepsin S inhibitors by pharmacophore-based virtual high-throughput screening (2008), J. Chem. Inf. Model., 48, 1693-1705.
[Irie 2008d] Irie, O.; Kosaka, T.; Ehara, T.; Yokokawa, F.; Kanazawa, T.; Hirao, H.; Iwasaki, A.; Sakaki, J.; Teno, N.; Hitomi, Y.; Iwasaki, G.; Fukaya, H.; Nonomura, K.; Tanabe, K.; Koizumi, S.; Uchiyama, N.; Bevan, S.J.; Malcangio, M.; Gentry, C.; Fox, A.J.; Yaqoob, M.; Culshaw, A.J.; Allan Hallett, A.J. Discovery of orally bioavailable cathepsin S inhibitors for the reversal of neuropathic pain (2008), J. Med. Chem., 51, 5502-5505.
[Williams 2009] Williams, A.S.; Eynott, P.R.; Leung, S.Y.; Nath, P.; Jupp, R.; De Sanctis, G.T.; Resnick, R.; Adcock, I.M.; Chung, K.F. Role of cathepsin S in ozone-induced airway hyperresponsiveness and inflammation (2009), Pulm. Pharmacol. Ther., 22, 27-32.
[Minematsu 2008] Minematsu, N.; Nakamura, H.; Furuuchi, M.; Nakajima, T.; Takahashi, S.; Tsujimura, S.; Tateno, H.; Ishizaka, A. Common functional polymorphisms in the cathepsin S promoter in Japanese subjects: possible contribution to pulmonary emphysema (2008), Respirology, 13, 498-504.
[Yeh 2008] Yeh, H.Y.; Klesius, P.H. Molecular cloning, sequencing and characterization of channel catfish (Ictalurus punctatus, Rafinesque 1818) cathepsin S gene (2008), Vet. Immunol. Immunopathol., 126, 382-387.
[Lindahl 2009] Lindahl, C.; Simonsson, M.; Bergh, A.; Thysell, E.; Antti, H.; Sund, M.; Wikstroem, P. Increased levels of macrophage-secreted cathepsin S during prostate cancer progression in TRAMP mice and patients (2009), Cancer Genomics Proteomics, 6, 149-159.
[Gu 2009] Gu, F.F.; Lue, S.Z.; Chen, Y.D.; Zhou, Y.J.; Song, X.T.; Jin, Z.N.; Liu, H. Relationship between plasma cathepsin S and cystatin C levels and coronary plaque morphology of mild to moderate lesions: an in vivo study using intravascular ultrasound (2009), Chin. Med. Sci., 122, 2820-2826.
[Schoenefuss 2009] Schoenefuss, A.; Wendt, W.; Schattling, B.; Schulten, R.; Hoffmann, K.; Stuecker, M.; Tigges, C.; Luebbert, H.; Stichel, C. Upregulation of cathepsin S in psoriatic keratinocytes (2009), Exp. Dermatol., 19, e80-e88.
[Paraoan 2009] Paraoan, L.; Gray, D.; Hiscott, P.; Garcia-Finana, M.; Lane, B.; Damato, B.; Grierson, I. Cathepsin S and its inhibitor cystatin C: imbalance in uveal melanoma (2009), Front. Biosci., 14, 2504-2513.
[Costantino 2009] Costantino, C.M.; Ploegh, H.L.; Hafler, D.A. Cathepsin S regulates class II MHC processing in human CD4+ HLA-DR+ T cells (2009), J. Immunol., 183, 945-952.
[Clark 2009] Clark, A.K.; Yip, P.K.; Malcangio, M. The liberation of fractalkine in the dorsal horn requires microglial cathepsin S (2009), J. Neurosci., 29, 6945-6954.
[Oliveira 2010] Oliveira, M.; Torquato, R.J.; Alves, M.F.; Juliano, M.A.; Broemme, D.; Barros, N.M.; Carmona, A.K. Improvement of cathepsin S detection using a designed FRET peptide based on putative natural substrates (2010), Peptides, 31, 562-567.
[Baston-Buest 2010] Baston-Buest, D.M.; Schanz, A.; Buest, S.; Fischer, J.C.; Kruessel, J.S.; Hess, A.P. The embryos cystatin C and F expression functions as a protective mechanism against the maternal proteinase cathepsin S in mice (2010), Reproduction, 139, 741-748.
[Kim 2010] Kim, N.Y.; Ahn, S.J.; Lee, A.R.; Seo, J.S.; Kim, M.S.; Kim, J.K.; Chung, J.K.; Lee, H.H. Cloning, expression analysis and enzymatic characterization of cathepsin S from olive flounder (Paralichthys olivaceus) (2010), Comp. Biochem. Physiol. B, 157, 238-247.
[Hamm-Alvarez 2014] Hamm-Alvarez, S.; Janga, S.; Edman, M.; Madrigal, S.; Shah, M.; Frousiakis, S.; Renduchintala, K.; Zhu, J.; Bricel, S.; Silka, K.; Bach, D.; Heur, M.; Christianakis, S.; Arkfeld, D.; Irvine, J.; Mack, W.; Stohl, W. Tear cathepsin s as a candidate biomarker for sjögrens syndrome (2014), Arthritis Rheumatol., 66, 1872-1881.
[Fonovic 2013] Fonovic, U.P.; Jevnikar, Z.; Kos, J. Cathepsin S generates soluble CX3CL1 (fractalkine) in vascular smooth muscle cells (2013), Biol. Chem., 394, 1349-1352.
[Thakur 2014] Thakur, P.K.; Kumar, M.; Kumar, J.; Gantasala, N.P.; Rao, U. Structural and functional analysis of cathepsin S of Heterodera spp: a promising candidate for its control (2014), Indian J. Exp. Biol., 52, 223-231.
[Li 2015] Li, X.; Cheng, X.W.; Hu, L.; Wu, H.; Guo-Ping, H.; Hao, C.N.; Jiang, H.; Zhu, E.; Huang, Z.; Inoue, A.; Sasaki, T.; Du, Q.; Takeshita, K.; Okumura, K.; Murohara, T.; Kuzuya, M. Cathepsin S activity controls ischemia-induced neovascularization in mice (2015), Int. J. Cardiol., 183, 198-208.
[Wang 2017] Wang, Y.; Liu, X.; Lv, S.; Ren, J.; Ke, F. Identification and activity of a paralog of cathepsin S from yellow catfish (Pelteobagrus fulvidraco) involved in immune response (2017), Fish Shellfish Immunol., 61, 16-23 .
[Dekita 2017] Dekita, M.; Wu, Z.; Ni, J.; Zhang, X.; Liu, Y.; Yan, X.; Nakanishi, H.; Takahashi, I. Cathepsin S is involved in Th17 differentiation through the upregulation of IL-6 by activating PAR-2 after systemic exposure to lipopolysaccharide from Porphyromonas gingivalis (2017), Front. Pharmacol., 8, 470 .
[Sun 2016] Sun, B.G.; Chi, H. Cathepsin S of Sciaenops ocellatus identification, transcriptional expression and enzymatic activity (2016), Int. J. Biol. Macromol., 82, 76-82 .
[BRENDA reference 753917] BRENDA reference 753917 
[Oresic Bender 2015] Oresic Bender, K.; Ofori, L.; van der Linden, W.A.; Mock, E.D.; Datta, G.K.; Chowdhury, S.; Li, H.; Segal, E.; Sanchez Lopez, M.; Ellman, J.A.; Figdor, C.G.; Bogyo, M.; Verdoes, M. Design of a highly selective quenched activity-based probe and its application in dual color imaging studies of cathepsin S activity localization (2015), J. Am. Chem. Soc., 137, 4771-4777 .
[Kumar Vr 2016] Kumar Vr, S.; Darisipudi, M.N.; Steiger, S.; Devarapu, S.K.; Tato, M.; Kukarni, O.P.; Mulay, S.R.; Thomasova, D.; Popper, B.; Demleitner, J.; Zuchtriegel, G.; Reichel, C.; Cohen, C.D.; Lindenmeyer, M.T.; Liapis, H.; Moll, S.; Reid, E.; Stitt, A.W.; Schott, B.; Gruner, S.; Haap, W.; Ebeling, M.; Hartmann, G. Cathepsin S cleavage of protease-activated receptor-2 on endothelial cells promotes microvascular diabetes complications (2016), J. Am. Soc. Nephrol., 27, 1635-1649 .